Reaction: (R)-carnitine (MNXM1105737) [side 1] + Gamma-butyrobetaine (MNXM738926) [side 2] = (R)-carnitine (MNXM1105737) [side 2] + Gamma-butyrobetaine (MNXM738926) [side 1]
Mass and charge balanced. Transport between compartments.

The same reaction in each source database:
- BiGG: L-Carnitine [cytosol] + Gamma-butyrobetaine [extracellular] = Gamma-butyrobetaine [cytosol] + L-Carnitine [extracellular]
- BiGG: L-Carnitine [cytosol] + Gamma-butyrobetaine [periplasm] = Gamma-butyrobetaine [cytosol] + L-Carnitine [periplasm]

Names: Carnitine/butyrobetaine antiporter; Carnitine/butyrobetaine antiporter (periplasm)

Source identifiers: BiGG CRNt7, BiGG CRNt7pp
MetaNetX MNXR153272
